Relations of Homo sapiens ZCCHC24 in Comparative Toxicogenomics Database, through Pathway Commons
This database curates links between chemicals and genes. Its gene-to-gene pairs are inferred by rule, often only because both genes are linked to the same chemical, so the cited papers may not show a direct effect.

ZCCHC24 has its expression controlled by ESR2 [PMID 19059307]; NOG [PMID 27188386]; PIK3CA [PMID 20453058].
ZCCHC24 has its state changed by AQP7 [PMID 11972053, 32406909]; AQP9 [PMID 11972053, 19341753, 32406909]; AS3MT [PMID 28537708, 32406909]; CTSL [PMID 23968587, 32406909]; GSTO1 [PMID 16930657, 32406909]; PNP [PMID 12928150, 19248796, 32406909]; SLCO1B1 [PMID 16479312, 32406909].
ZCCHC24 is affected by Aflatoxin B2 alpha [PMID 30157460]; N(alpha)-methyl-L-tryptophan [PMID 31054353]; Resveratrol [PMID 23557933]; S-(1,2-dichlorovinyl)-L-cysteine [PMID 35811015]; Selenium [PMID 19244175]; Vitamin E [PMID 19244175]; all-trans-retinoic acid [PMID 15498508, 21934132]; arsenite(3-) [PMID 32406909]; atrazine [PMID 22378314]; benzo[a]pyrene [PMID 27901495, 30157460, 32234424]; bisphenol A [PMID 28505145, 31601247]; copper(II) sulfate [PMID 19549813]; cyclosporin A [PMID 20106945]; cylindrospermopsin [PMID 24921660]; dorsomorphin [PMID 27188386]; formaldehyde [PMID 27664576]; lead(0) [PMID 28903495]; lipopolysaccharide [PMID 35811015]; methylarsonous acid [PMID 23487506]; paracetamol [PMID 21420995]; raloxifene hydrochloride [PMID 14699072, 19059307]; ribonucleotide; silicon dioxide [PMID 25351596, 25895662]; tamibarotene [PMID 15498508]; tamoxifen [PMID 19059307].
ZCCHC24 is affected by temozolomide [PMID 31758290]; trichostatin A [PMID 24935251, 27188386, 28542535]; urethane [PMID 28818685]; valproic acid [PMID 19101580, 19136453, 21427059, 24935251, 29154799].
ZCCHC24 is in a complex with G3BP1.